STAT4 (Homo sapiens): relations recorded in NCI Pathway Interaction Database
Pathway Commons derived these pairs by rule from the database's reactions. Any PMIDs belong to those reactions, and may not test the pair.

STAT4 has its phosphorylation controlled by RIPK2 [PMID 7638186, 7722452, 9153303, 9890938, 11894097, 12023369 and 2 more].
STAT4 has its transport controlled by RIPK2 [PMID 7638186, 7722452, 9153303, 9890938, 11894097, 12023369 and 2 more].